Organism: Homo sapiens
Specific function: Receptor for ATP that acts as a ligand-gated ion channel. This receptor is insensitive to the antagonists PPADS and suramin.

Associated metabolites:
Ppads

Pathways:
Calcium signaling pathway (map04020); Neuroactive ligand-receptor interaction (map04080)

Gene Ontology:
Biological process: positive regulation of blood vessel endothelial cell migration; response to ATP; ion transmembrane transport; regulation of sodium ion transport; blood coagulation; apoptotic signaling pathway; relaxation of cardiac muscle; sensory perception of pain; regulation of cardiac muscle contraction; response to fluid shear stress; calcium-mediated signaling; positive regulation of prostaglandin secretion; positive regulation of calcium ion transport; cellular response to ATP; regulation of chemotaxis; behavioral response to pain; cellular response to zinc ion; neuronal action potential; response to ischemia; positive regulation of microglial cell migration; purinergic nucleotide receptor signaling pathway; membrane depolarization; microglial cell migration; negative regulation of cardiac muscle hypertrophy; positive regulation of endothelial cell chemotaxis; sensory perception of touch; calcium ion transmembrane transport; tissue homeostasis; regulation of blood pressure; positive regulation of calcium-mediated signaling; positive regulation of nitric oxide biosynthetic process; positive regulation of protein kinase B signaling cascade; positive regulation of calcium ion transport into cytosol; signal transduction; endothelial cell activation; response to axon injury
Cellular component: membrane; integral component of nuclear inner membrane; integral to plasma membrane; cell junction; perinuclear region of cytoplasm; neuronal cell body; dendritic spine; plasma membrane; cell body; postsynaptic density; extracellular vesicular exosome; terminal button; lysosomal membrane
Molecular function: ATP binding; purinergic nucleotide receptor activity; ligand-gated calcium channel activity; extracellularly ATP-gated cation channel activity; zinc ion binding; copper ion binding; identical protein binding; cadherin binding; receptor binding

References:
PMID 19159218, PMID 15489334, PMID 16541075, PMID 9016352, PMID 10515189, PMID 22068874, PMID 23303206

Protein: P2X purinoceptor 4 (gene P2RX4, UniProt Q99571, HMDBP14069); also called P2X4, ATP receptor, Purinergic receptor